Proposed biosynthetic pathway for cytochalasin E and K
Identification and Engineering of the Cytochalasin Gene Cluster from Aspergillus clavatus NRRL 1. Kangjian Qiao, et al. Metab Eng. ;13(6):723-732. PMC3254600, F5
